Automatic matches of the figure's words to Homo sapiens gene names (unchecked): CUL3, KEAP1, SIRT1

Caption: Overview of the potential protective effects of functional nutrients targeting the Nrf2 pathway to counteract MNP damage in neuronal cells
Paper: Micro- and Nanoplastics and Functional Nutrients in Human Health: Epigenetic Mechanisms and Cellular Resilience Signaling in Brain Insulin Resistance and the Risk of Alzheimer’s Disease. Cinzia Lombardo, et al. Int J Mol Sci. 2026 Jan;27(1). PMC12785368, F5
Pathway figure: Micro- and Nanoplastics and Functional Nutrients in Human Health: Epigenetic Mechanisms and Cellular Resilience Signaling in Brain Insulin Resistance and the Risk of Alzheimer’s Disease
